Curated chemical-gene interactions, Comparative Toxicogenomics Database
Organism: Homo sapiens

The compound results in decreased localization of protein:
- SOX17 (PMID 24154490)

Interactions in context:
- the compound binds to and results in decreased activity of HTR2A protein (PMID 17031071)
- [the compound binds to and results in decreased activity of HTR7 protein] inhibits the reaction [5-carboxamidotryptamine results in increased abundance of Cyclic AMP] (PMID 14578406)
- the compound inhibits the reaction [KCNH2 protein results in increased transport of Thallium] (PMID 19583963)

Effects on cell and tissue processes:
- the compound results in decreased positive regulation of protein import into nucleus, in Pluripotent Stem Cells, Cells, Cultured (PMID 24154490)

Compound: Ritanserin (MeSH D016713)
